Organism: Homo sapiens
Source: TCDB, family

Members (2):
1. CPNE1, CPNE3

Category: Plasma Membrane Repair (PMR)